EC 3.1.3.102: FMN hydrolase (BRENDA)
KEGG pathways: Galactose metabolism; Glycolysis / Gluconeogenesis; Purine metabolism; Riboflavin metabolism
BRENDA pathways: purine metabolism
MetaCyc pathways: adenosine nucleotides degradation II

Protein in Arabidopsis thaliana: FHY (Q84MD8) (bifunctional riboflavin kinase/FMN phosphatase) [Sandoval 2005]; FHY1 (F4HQA8) [Rawat 2011]
Natural substrates and products in Arabidopsis thaliana: FMN + H2O -> riboflavin + phosphate [Rawat 2011]
Substrates and products in Arabidopsis thaliana: FMN + H2O -> riboflavin + phosphate [Sandoval 2005]; FMN + H2O -> riboflavin + phosphate (high specificity for FMN. The enzyme does not hydrolyze the following substrates: ADP, AMP, ATP, CTP, GTP, IMP, UTP, xanthosine 5'-monophosphate, dATP, glucose 1-phosphate, glucose 6-phosphate, glucose 1,6-bisphosphate, and fructose 1,6-bisphosphate, pyridoxal 5'-phosphate and NADP+) [Rawat 2011]
Metals and ions in Arabidopsis thaliana: Mg2+ (the FMN hydrolase activity of the bifunctional riboflavin kinase/FMN phosphatase greatly decreases when EDTA replaced Mg2+ in the assays) [Sandoval 2005]; Mg2+ (required) [Rawat 2011]
Activators (+) in Arabidopsis thaliana: Tween 20 (enzyme activity increases and temperature optimum shifts to 510°C higher temperature in the presence of Tween 20) [Sandoval 2005]
Inhibitors (-) in Arabidopsis thaliana: EDTA (the FMN hydrolase activity of the bifunctional riboflavin kinase/FMN phosphatase greatly decreases when EDTA replaced Mg2+ in the assays) [Sandoval 2005]; phosphate (the FMN hydrolase activity of the bifunctional riboflavin kinase/FMN phosphatase is inhibited) [Sandoval 2005]
KM in Arabidopsis thaliana: 0.0008 mM for FMN (pH 7.5, 30°C) [Sandoval 2005]; 0.0142 mM for FMN (pH 8.0, 30°C) [Rawat 2011]
kcat in Arabidopsis thaliana: 0.822 s-1 for FMN (pH 7.5, 30°C) [Sandoval 2005]; 0.59 s-1 for FMN (pH 8.0, 30°C) [Rawat 2011]
kcat/KM in Arabidopsis thaliana: 1028 mM-1 s-1 for FMN (pH 7.5, 30°C) [Sandoval 2005]; 41.5 mM-1 s-1 for FMN (pH 8.0, 30°C) [Rawat 2011]
Specific activity in Arabidopsis thaliana: 1.1 µmol/min/mg (pH 8.0, 30°C) [Rawat 2011]
Localisation in Arabidopsis thaliana: plastid [Rawat 2011]
Subunits in Arabidopsis thaliana: monomer (1 * 42100, bifunctional riboflavin kinase/FMN phosphatase, SDS-PAGE) [Sandoval 2005]
Molecular weight in Arabidopsis thaliana: 25700 Da (FMN hydrolase domains of the bifunctional riboflavin kinase/FMN phosphatase, SDS-PAGE) [Sandoval 2005]; 42100 Da [Sandoval 2005]; 43600 Da (bifunctional riboflavin kinase/FMN phosphatase, gel filtration) [Sandoval 2005]
pH optimum in Arabidopsis thaliana: 5.5 [Sandoval 2005]; 6.5-7 [Rawat 2011]; 8 (assay at) [Rawat 2011]
pH range in Arabidopsis thaliana: 5-8 (pH 5.0: about 90% of maximal activity, pH 8.0: about 60% of maximal activity) [Sandoval 2005]; 6-8.5 (pH 6.0: about 90% of maximal activity, pH 8.5: about 45% of maximal activity) [Rawat 2011]
Temperature optimum in Arabidopsis thaliana: 30 °C (assay at) [Sandoval 2005, Rawat 2011]; 40 °C [Rawat 2011]
Temperature range in Arabidopsis thaliana: 30-50 °C (30°C: about 65% of maximal activity, 50°C: about 55% of maximal activity) [Rawat 2011]
Cloning in Arabidopsis thaliana: functional overexpression of the individual domains in Escherichia coli establishes that the riboflavin kinase and FMN hydrolase activities reside, respectively, in the C-terminal (AtFMN) and N-terminal (AtFHy) domains of the bifunctional riboflavin kinase/FMN phosphatase (AtFMN/FHy). Riboflavin kinase and FMN hydrolase domains of AtFMN/FHy can be physically separated, with little change in their kinetic properties [Sandoval 2005]; expression in Escherichia coli [Rawat 2011]
Names used in Arabidopsis thaliana: At4g21470 (gene name, bifunctional riboflavin kinase/FMN phosphatase) [Sandoval 2005]; AtFMN/FHy (bifunctional riboflavin kinase/FMN phosphatase) [Sandoval 2005]; AtcpFHy1 [Rawat 2011]

Protein in Capra hircus: studied in [Mallik 2014]
Substrates and products in Capra hircus: 4-nitrophenyl phosphate + H2O -> 4-nitrophenol + phosphate [Mallik 2014]; alpha-D-glucose 6-phosphate + H2O -> D-glucose + phosphate (25% of the activity with 4-nitrophenyl phosphate) [Mallik 2014]; AMP + H2O -> adenosine + phosphate (47% of the activity with 4-nitrophenyl phosphate) [Mallik 2014]; FMN + H2O -> riboflavin + phosphate (most important physiological substrate, 87% of the activity with 4-nitrophenyl phosphate) [Mallik 2014]
Inhibitors (-) in Capra hircus: 4-chloromercuribenzoate (2 mM, 100% inhibition) [Mallik 2014]; 5,5'-dithiobis-2-nitrobenzoic acid (3 mM, 100% inhibition) [Mallik 2014]; AlCl3 (5 mM, 82% inhibition) [Mallik 2014]; Ca2+ (5 mM, 27% inhibition, 2 mM, 40% inhibition) [Mallik 2014]; Cd2+ (5 mM, 92% inhibition) [Mallik 2014]; FeCl3 (5 mM, 100% inhibition) [Mallik 2014]; N-ethylmaleimide (10 mM, 57% inhibition) [Mallik 2014]; phosphate (10 mM, 54% inhibition) [Mallik 2014]; sodium dodecylsulfate (0.3%, 100% inhibition) [Mallik 2014]; Zn2+ (5 mM, 67% inhibition) [Mallik 2014]
KM in Capra hircus: 0.2 mM for FMN (pH 5.0, 50°C) [Mallik 2014]
Specific activity in Capra hircus: 22750 µmol/min/mg (pH 5.0, 50°C) [Mallik 2014]
Source tissue in Capra hircus: liver [Mallik 2014]
pH optimum in Capra hircus: 5 [Mallik 2014]
Temperature optimum in Capra hircus: 50 °C [Mallik 2014]

Protein in Rattus norvegicus: studied in [Akiyama 1982, Barile 1997]
Substrates and products in Rattus norvegicus: FMN + H2O -> riboflavin + phosphate [Barile 1997]
Metals and ions in Rattus norvegicus: Mg2+ (Mg2+ has no effect at pH 5.0, but shows 50% stimulation at pH 8.5) [Barile 1997]
Inhibitors (-) in Rattus norvegicus: EDTA (10 mM, 100% inhibition) [Akiyama 1982]; L-phenylalanine (2.5 mM, 10% inhibition) [Akiyama 1982]; AMP (competitive) [Barile 1997]
Ki in Rattus norvegicus: 0.55 mM for AMP (pH 5.0, 25°C) [Barile 1997]
KM in Rattus norvegicus: 0.076 mM for FMN (pH 5.0, 25°C) [Barile 1997]
Function in Rattus norvegicus: physiological function (inhibition of 14C-riboflavin uptake by FMN and FAD in everted rings of rat intestine is directly related to the amount of conversion of these coenzymes to free riboflavin by intestinal enzymes. When FMN and FAD conversion to riboflavin is inhibited by EDTA, competition with 14C-riboflavin for transport is correspondingly decreased, best explained by a sequential process in which hydrolysis of FMN and FAD by enzymes of the intestinal brush border is followed by absorption of free riboflavin) [Akiyama 1982]
Localisation in Rattus norvegicus: mitochondrion (intermembrane space) [Barile 1997]
Source tissue in Rattus norvegicus: intestine (intestinal brush borders) [Akiyama 1982]; liver [Barile 1997]
pH optimum in Rattus norvegicus: 7.5-8 [Akiyama 1982]; 5 (assay at) [Barile 1997]
Thermal stability in Rattus norvegicus: 56 °C (30 min, 50% residual activity) [Akiyama 1982]

Protein in Escherichia coli: studied in [Kuznetsova 2006]
Substrates and products in Escherichia coli: FMN + H2O -> riboflavin + phosphate [Kuznetsova 2006]
Metals and ions in Escherichia coli: Mg2+ [Kuznetsova 2006]
Names used in Escherichia coli: HAD15 [Kuznetsova 2006]; HAD7 [Kuznetsova 2006]; YbjI [Kuznetsova 2006]; YigB [Kuznetsova 2006]
KM (mM) in Escherichia coli: 1 FMN pH and temperature not specified in the publication, enzyme YigB [Kuznetsova 2006]; 2.3 FMN pH and temperature not specified in the publication, enzyme YbjI [Kuznetsova 2006]
kcat (1/s) in Escherichia coli: 6.5 FMN pH and temperature not specified in the publication, enzyme YbjI [Kuznetsova 2006]; 9.4 FMN pH and temperature not specified in the publication, enzyme YigB [Kuznetsova 2006]
kcat/KM (1/mM/s) in Escherichia coli: 2.8 FMN pH and temperature not specified in the publication, enzyme YbjI [Kuznetsova 2006]; 9.4 FMN pH and temperature not specified in the publication, enzyme YigB [Kuznetsova 2006]

Protein in Pisum sativum cv. Bohatyr: studied in [Rawat 2011]
Natural substrates and products in Pisum sativum cv. Bohatyr: FMN + H2O -> riboflavin + phosphate [Rawat 2011]
Metals and ions in Pisum sativum cv. Bohatyr: Mg2+ (required) [Rawat 2011]
Specific activity in Pisum sativum cv. Bohatyr: 0.00752 µmol/min/mg (pH 8.0, 30°C) [Rawat 2011]
Localisation in Pisum sativum cv. Bohatyr: chloroplast [Rawat 2011]
Subunits in Pisum sativum cv. Bohatyr: dimer (2 * 25000-30000, SDs-PAGE) [Rawat 2011]
Molecular weight in Pisum sativum cv. Bohatyr: 59400 Da (gel filtration) [Rawat 2011]
pH optimum in Pisum sativum cv. Bohatyr: 8 (assay at) [Rawat 2011]
Temperature optimum in Pisum sativum cv. Bohatyr: 30 °C (assay at) [Rawat 2011]

Protein in Hyoscyamus albus: studied in [Higa 2012]
Function in Hyoscyamus albus: physiological function (not only de novo riboflavin synthesis but also the hydrolysis of FMN contributes to riboflavin secretion under conditions of Fe deficiency. Respiration activity is also enhanced after 3 days under Fe deficiency) [Higa 2012]
Expression in Hyoscyamus albus: up-regulated (in Fe-deficient root cultures, FMN hydrolase activity is substantially increased after 3 days, when riboflavin secretion becomes detectable) [Higa 2012]
Localisation in Hyoscyamus albus: apoplast [Higa 2012]
Source tissue in Hyoscyamus albus: root (hairy root, epidermis and cortex of the root tip) [Higa 2012]

Protein in Arabidopsis thaliana ecotype Columbia: FHY (Q84MD8) (bifunctional riboflavin kinase/FMN phosphatase) [Sandoval 2005]
Substrates and products in Arabidopsis thaliana ecotype Columbia: FMN + H2O -> riboflavin + phosphate [Sandoval 2005]

References:
[Akiyama 1982] Akiyama, T.; Selhub, J.; Rosenberg, J.H. FMN phosphatase and FAD pyrophosphatase in rat intestinal brush borders: Role in intestinal absorption of dietary riboflavin (1982), J. Nutr., 112, 263-268.
[Barile 1997] Barile, M.; Brizio, C.; de Virgilio, C.; Delfine, S.; Quagliariello, E.; Passarella, S. Flavin adenine dinucleotide and flavin mononucleotide metabolism in rat liver: The occurrence of FAD pyrophosphatase and FMN phosphohydrolase in isolated mitochondria (1997), Eur. J. Biochem., 249, 777-785.
[Sandoval 2005] Sandoval, F.J.; Roje, S. An FMN hydrolase is fused to a riboflavin kinase homolog in plants (2005), J. Biol. Chem., 280, 38337-38345.
[Higa 2012] Higa, A.; Khandakar, J.; Mori, Y.; Kitamura, Y. Increased de novo riboflavin synthesis and hydrolysis of FMN are involved in riboflavin secretion from Hyoscyamus albus hairy roots under iron deficiency (2012), Plant Physiol. Biochem., 58, 166-173.
[Rawat 2011] Rawat, R.; Sandoval, F.J.; Wei, Z.; Winkler, R.; Roje, S. An FMN hydrolase of the haloacid dehalogenase superfamily is active in plant chloroplasts (2011), J. Biol. Chem., 286, 42091-42098.
[Mallik 2014] Mallik, S.; Dey, M.; Dutta, M.; Ghosh, A.; Bandyopadhyay, D. Flavin mononucleotide phosphatase from goat liver: A possible target for divalent heavy metal cations (2014), Int. J. Pharm. Pharm. Sci., 6, 708-714.
[Kuznetsova 2006] Kuznetsova, E.; Proudfoot, M.; Gonzalez, C.F.; Brown, G.; Omelchenko, M.V.; Borozan, I.; Carmel, L.; Wolf, Y.I.; Mori, H.; Savchenko, A.V.; Arrowsmith, C.H.; Koonin, E.V.; Edwards, A.M.; Yakunin, A.F. Genome-wide analysis of substrate specificities of the Escherichia coli haloacid dehalogenase-like phosphatase family (2006), J. Biol. Chem., 281, 36149-36161.